# chemokine cxc
Organism: Homo sapiens
Source: ICELLNET, functional category of intercellular communication
Parent category: ligand

Members (15):
1. CXCL1, CXCL10, CXCL11, CXCL12, CXCL13, CXCL14, CXCL2, CXCL3, CXCL5, CXCL6, CXCL8, CXCL9, PF4, PF4V1, PPBP